Anisomycin
Homo sapiens, Comparative Toxicogenomics Database, MeSH D000841

Anisomycin results in increased expression of mRNA:
- BACH2, CD55, CD69, CREBBP, EVI2A, MAFF, MRPS30, MYC, PMAIP1, RHOH, RORA, USP30 (PMID 24247028)
- DDIT3, FOSB, JUN, JUND, TNF, TNFSF9 (PMID 18241849)
- CXCL1, CXCL8 (PMID 22003189)
- ABCC3 (PMID 27507784)
- ATF3 (PMID 19101521)
- CYP1A1 (PMID 15385644)
- FOS (PMID 12660819)

Anisomycin results in increased phosphorylation of protein:
- ATF1, CREB1, ELK1, MAPK1, MAPK3, SRF (PMID 12660819)
- MAPK8, MAPK9 (PMID 12967334)
- AGO2 (PMID 18476811)
- ATF2 (PMID 12663670)
- CAV1 (PMID 23246481)
- EIF4E (PMID 9545260)
- JUN (PMID 15019843)
- NR3C1 (PMID 32780722)
- RXRA (PMID 16184197)

Anisomycin results in decreased expression of protein:
- CCL2, CCL4, CCL5, CXCL8, VEGFA (PMID 20116850)
- ATG13, ATG4B, ULK1 (PMID 27629431)
- AHR (PMID 15385644)

Anisomycin results in increased activity of protein:
- CASP8 (PMID 18241849)
- MAPK10 (PMID 10531305)
- MAPK8 (PMID 12902192)
- MKNK1 (PMID 9545260)

Anisomycin results in increased degradation of mRNA:
- RNY1, RNY3, RNY4, RNY5 (PMID 10455152)

Anisomycin results in increased expression of protein:
- AGER (PMID 33075463)
- IL1B (PMID 15019843)

Anisomycin results in decreased expression of mRNA:
- DUSP6, TNFSF9 (PMID 24247028)

Anisomycin results in increased localization of protein:
- FAS (PMID 18241849)

Anisomycin results in decreased expression of protein modified form:
- IL6R (PMID 20116850)

Interactions in context:
- SB 203580 inhibits the reaction [Anisomycin results in increased expression of ABCC3 mRNA] (PMID 27507784)
- Anisomycin inhibits the reaction [1-hydroxyalantolactone inhibits the reaction [TGFB1 protein results in increased expression of ACTA2 protein]] (PMID 34758440)
- Anisomycin promotes the reaction [Tetrachlorodibenzodioxin results in increased degradation of and results in decreased expression of AHR protein] (PMID 15385644)
- [SB 203580 co-treated with 2-(2-amino-3-methoxyphenyl)-4H-1-benzopyran-4-one] inhibits the reaction [Anisomycin results in increased phosphorylation of ATF1 protein] (PMID 12660819)
- SB 203580 inhibits the reaction [Anisomycin results in increased phosphorylation of ATF1 protein] (PMID 12660819)
- [Acetylmuramyl-Alanyl-Isoglutamine binds to and results in increased activity of NOD2 protein] promotes the reaction [Anisomycin results in increased expression of ATF3 mRNA] (PMID 22003189)
- Anisomycin results in increased cleavage of and results in increased activity of BID protein (PMID 18241849)
- Anisomycin promotes the reaction [(+)-JQ1 compound results in decreased expression of BIRC5 protein] (PMID 23872705)
- Anisomycin promotes the reaction [Indomethacin results in increased activity of CASP3 protein] (PMID 17341418)
- Anisomycin results in increased cleavage of and results in increased activity of CASP3 protein (PMID 18241849)
- Anisomycin promotes the reaction [Indomethacin results in increased activity of CASP6 protein] (PMID 17341418)
- Anisomycin promotes the reaction [Indomethacin results in increased activity of CASP9 protein] (PMID 17341418)
- wogonin inhibits the reaction [Anisomycin results in increased phosphorylation of CAV1 protein] (PMID 23246481)
- Anisomycin inhibits the reaction [1-hydroxyalantolactone inhibits the reaction [TGFB1 protein results in increased expression of COL1A1 protein]] (PMID 34758440)
- SB 203580 inhibits the reaction [Anisomycin results in increased phosphorylation of CREB1 protein] (PMID 12660819)
- [Acetylmuramyl-Alanyl-Isoglutamine binds to and results in increased activity of NOD2 protein] promotes the reaction [Anisomycin results in increased expression of CXCL1 mRNA] (PMID 22003189)
- [Acetylmuramyl-Alanyl-Isoglutamine binds to and results in increased activity of NOD2 protein] promotes the reaction [Anisomycin results in increased expression of CXCL8 mRNA] (PMID 22003189)
- Anisomycin inhibits the reaction [rutecarpine inhibits the reaction [Glucose results in increased expression of CXCL8 protein]] (PMID 36928891)
- [Anisomycin co-treated with Tetrachlorodibenzodioxin] results in increased expression of CYP1A1 mRNA (PMID 15385644)
- [6-(4-chlorophenyl)imidazo(2,1-b)(1,3)thiazole-5-carbaldehyde O-(3,4-dichlorobenzyl)oxime co-treated with Anisomycin co-treated with NR1I3 protein] results in increased expression of CYP2B6 mRNA (PMID 23539296)
- DUSP8 protein inhibits the reaction [Anisomycin results in increased phosphorylation of JUN protein] (PMID 32780722)
- DUSP8 protein inhibits the reaction [Anisomycin results in increased phosphorylation of NR3C1 protein] (PMID 32780722)
- SB 203580 inhibits the reaction [Anisomycin results in increased phosphorylation of EIF4E protein] (PMID 9545260)
- 2-(2-amino-3-methoxyphenyl)-4H-1-benzopyran-4-one inhibits the reaction [Anisomycin results in increased phosphorylation of ELK1 protein] (PMID 12660819)
- pyrazolanthrone inhibits the reaction [Anisomycin results in increased phosphorylation of ELK1 protein] (PMID 12660819)
- Anisomycin inhibits the reaction [1-hydroxyalantolactone inhibits the reaction [TGFB1 protein results in decreased phosphorylation of FOXO1 protein]] (PMID 34758440)
- Anisomycin inhibits the reaction [1-hydroxyalantolactone inhibits the reaction [TGFB1 protein results in increased expression of FOXO1 protein]] (PMID 34758440)
- Anisomycin inhibits the reaction [TNF protein results in increased expression of and affects the localization of ICAM1 protein] (PMID 21448188)
- Anisomycin promotes the reaction [IGF1 protein results in increased phosphorylation of JUN protein] (PMID 11278392)
- Anisomycin inhibits the reaction [rutecarpine inhibits the reaction [Glucose results in increased expression of IL1B protein]] (PMID 36928891)
- Anisomycin inhibits the reaction [rutecarpine inhibits the reaction [Glucose results in increased expression of IL6 protein]] (PMID 36928891)
- MAP3K20 protein promotes the reaction [Anisomycin results in increased phosphorylation of and results in increased activity of MAPK8 protein] (PMID 15737997)
- quinoline analog inhibits the reaction [MAP3K20 protein promotes the reaction [Anisomycin results in increased phosphorylation of and results in increased activity of MAPK8 protein]] (PMID 15737997)
- 2-(2-amino-3-methoxyphenyl)-4H-1-benzopyran-4-one inhibits the reaction [Anisomycin results in increased phosphorylation of MAPK1 protein] (PMID 12660819)
- Anisomycin promotes the reaction [thymoquinone results in increased phosphorylation of MAPK1 protein] (PMID 34173702)
- Dicumarol inhibits the reaction [Anisomycin results in increased activity of MAPK10 protein] (PMID 10531305)
- Anisomycin results in increased phosphorylation of and results in increased activity of MAPK14 protein (PMID 16364386)
- 2-(2-amino-3-methoxyphenyl)-4H-1-benzopyran-4-one inhibits the reaction [Anisomycin results in increased phosphorylation of MAPK3 protein] (PMID 12660819)
- Anisomycin promotes the reaction [thymoquinone results in increased phosphorylation of MAPK3 protein] (PMID 34173702)
- Anisomycin inhibits the reaction [1-hydroxyalantolactone inhibits the reaction [TGFB1 protein results in increased phosphorylation of MAPK8 protein]] (PMID 34758440)
- Anisomycin inhibits the reaction [rutecarpine inhibits the reaction [Glucose results in increased phosphorylation of MAPK8 protein]] (PMID 36928891)
- Anisomycin results in increased phosphorylation of and results in increased activity of MAPK8 protein (PMID 15737997, 18241849)
- SB 203580 inhibits the reaction [Anisomycin results in increased activity of MKNK1 protein] (PMID 9545260)
- Anisomycin inhibits the reaction [1-hydroxyalantolactone inhibits the reaction [TGFB1 protein results in increased phosphorylation of RELA protein]] (PMID 34758440)
- SB 203580 inhibits the reaction [Anisomycin results in increased phosphorylation of SRF protein] (PMID 12660819)
- Anisomycin inhibits the reaction [rutecarpine inhibits the reaction [Glucose results in increased expression of TNF protein]] (PMID 36928891)

Effects on cell and tissue processes:
- Anisomycin inhibits the reaction [rutecarpine inhibits the reaction [Glucose results in increased apoptotic process]], in Myocytes, Cardiac, Cell Line (PMID 36928891)
- Anisomycin promotes the reaction [Nitroprusside results in increased cell death], in HeLa Cells (PMID 36524533)
- Anisomycin results in increased cell death, in Myeloid Cells, Cell Line, Tumor (PMID 20116850)
- Anisomycin inhibits the reaction [rutecarpine inhibits the reaction [[Glucose results in increased detection of oxidative stress] which results in increased abundance of Reactive Oxygen Species]], in Myocytes, Cardiac, Cell Line (PMID 36928891)
- Anisomycin results in increased positive regulation of JNK cascade, in Bronchi, Epithelial Cells, Cell Line, Transformed (PMID 33075463)
- Anisomycin results in increased positive regulation of JNK cascade, in Colon, Intestinal Mucosa, Cell Line (PMID 34741589)
- Anisomycin promotes the reaction [thymoquinone results in increased positive regulation of p38MAPK cascade], in Hepatocytes, Cell Line, Tumor (PMID 34173702)
- Anisomycin results in increased positive regulation of p38MAPK cascade, in Neuroglia, Cell Line, Tumor (PMID 29288688)
- Anisomycin results in increased positive regulation of p38MAPK cascade, in Colon, Intestinal Mucosa, Cell Line (PMID 34741589)
- Anisomycin results in decreased positive regulation of translation, in Lung, Cell Line, Tumor (PMID 27629431)
- Anisomycin inhibits the reaction [Asbestos, Serpentine affects regulation of cytosolic calcium ion concentration], in Monocytes, Cell Line (PMID 25324550)
